Relations of Homo sapiens NSUN2 in HumanCyc, through Pathway Commons
Pathway Commons derived these pairs by rule from the database's reactions. Any PMIDs belong to those reactions, and may not test the pair.

NSUN2 catalyses a step that follows the step catalysed by MAT1A [PMID 9175157, 17071714]; MAT2A [PMID 9175157, 17071714]; MAT2B [PMID 9175157, 17071714].
NSUN2 catalyses a step that precedes the step catalysed by AHCY [PMID 17071714, 18769049]; AHCYL1 [PMID 17071714]; AHCYL2 [PMID 17071714].
NSUN2 controls consumption of S-adenosyl-L-methionine zwitterion [PMID 17071714, 22344696, 22995836, 23604283].
NSUN2 controls production of S-adenosyl-L-homocysteine zwitterion [PMID 17071714, 22344696, 22995836, 23604283].